Nicosulfuron
KEGG compound C10949

Properties:
- Formula: C15H18N6O6S
- Exact mass: 410.1009
- Mol weight: 410.405

Classification:
- Pesticides > Pesticides > Herbicides > Sulfonylurea herbicides

Cross-references:
- CAS: 111991-09-4
- PubChem: 13132
- ChEBI: 7554
- NIKKAJI: J429.827F
